7,8-dihydroneopterin triphosphate biosynthesis in Mycobacterium ulcerans (strain Agy99)

Class: Cofactor biosynthesis

Sub-pathway: 7,8-dihydroneopterin triphosphate from GTP
Step 1 of 1: GTP cyclohydrolase 1, gene folE (MUL_4191), UniProt A0PV57, EC 3.5.4.16
  GTP + H2O = 7,8-dihydroneopterin 3'-triphosphate + formate + H(+) [RHEA:17473]
  Evidence for the pathway: by sequence model
